Organism: Lactobacillus helveticus DPC 4571
Source: RegPrecise 3
Regulator type: RNA regulatory element
Size: 2 genes in 1 operons
Method: comparative genomics reconstruction; positions are relative to the first gene's start codon

Regulated operons:
Operon hisS-aspS
  Element: AATTATCGATGACAA... at -236 (score 37.4)
  hisS (lhv_1013): Histidyl-tRNA synthetase (EC 6.1.1.21)
  aspS (lhv_1014): Aspartyl-tRNA synthetase (EC 6.1.1.12)

Regulon: T-box(Asp) regulon
Biological process: Amino acid metabolism
Effector: Asp-tRNA
Regulator family: RF00230
Regulog: T-box(Asp) - Lactobacillaceae
